# SIN3B
Type: protein
Organism: Homo sapiens
Identifier: O75182
Protein name: Paired amphipathic helix protein Sin3b

Curated causal relations that act on it:
- MYT1L (Myelin transcription factor 1-like protein) up-regulates the activity of SIN3B by binding.
  Evidence (PMID 28379941; Mus musculus, MEF cell): We found that the pan neuron-specific transcription factor Myt1-like (Myt1l) exerts its pro-neuronal function by direct repression of many different somatic lineage programs except the neuronal program. The repressive function of Myt1l is mediated via recruitment of a complex containing Sin3b by binding to a previously uncharacterized N-terminal domain.
- RNF220 (E3 ubiquitin-protein ligase RNF220) destabilizes SIN3B by polyubiquitination.
  Evidence (PMID 20170641; Homo sapiens, HEK-293 cell): Here we identify RNF220 (RING finger protein 220) as a novel ubiquitin ligase for Sin3B. RNF220 specifically interacts with Sin3B both in vitro and in vivo. Sin3B can be regulated by the ubiquitin-proteasome system. Co-expression of RNF220 promotes the ubiquitination and proteasomal degradation of Sin3B.